A compound

## Properties
Formula: C5H8O4
Exact mass: 132.0423
Mol weight: 132.11

## Reactions
S-Ribosyl-L-homocysteine <=> this compound + L-Homocysteine (R01291, EC 4.4.1.21)
ATP + this compound <=> ADP + (4S)-4-Hydroxy-5-phosphooxypentane-2,3-dione (R11183, EC 2.7.1.189)

Name of this compound: (S)-4,5-Dihydroxypentane-2,3-dione
KEGG compound C11838
Also called: (4S)-4,5-Dihydroxy-2,3-pentanedione

## Cross-references
PubChem: 14000
NIKKAJI: J1.969.645F
